RHEA:48964: iodide peroxidase

Enzyme classification: EC 1.11.1.8, iodide peroxidase
Equation: 2 [thyroglobulin]-3,5-diiodo-L-tyrosine + H2O2 = [thyroglobulin]-L-thyroxine + [thyroglobulin]-dehydroalanine + 2 H2O
Participants:
- 2 x [thyroglobulin]-3,5-diiodo-L-tyrosine: GENERIC:12276; reactive part 3,5-diiodo-L-tyrosine residue (CHEBI:90871)
- H2O2 [hydrogen peroxide]: CHEBI:16240; formula H2O2, charge 0; SMILES OO
- [thyroglobulin]-L-thyroxine: GENERIC:12277; reactive part L-thyroxine residue (CHEBI:90872)
- [thyroglobulin]-dehydroalanine: GENERIC:12278; reactive part dehydroalanine residue (CHEBI:90873)
- 2 x H2O [water]: CHEBI:15377; formula H2O, charge 0; SMILES O
Reaction SMILES (left to right): *N[C@@H](CC1=CC(I)=C(O)C(I)=C1)C(*)=O.*N[C@@H](CC1=CC(I)=C(O)C(I)=C1)C(*)=O.[H]OO[H]>>*N[C@@H](CC1=CC(I)=C(OC2=CC(I)=C(O)C(I)=C2)C(I)=C1)C(*)=O.*NC(=C)C(*)=O.[H]O[H].[H]O[H]
Status: approved, chemically balanced.
Gene Ontology function: GO:0004447 iodide peroxidase activity
Cross-references: MetaCyc RXN-10471; KEGG R08523

Enzymes curated in Swiss-Prot (5 proteins, 5 organisms):
- Sus scrofa (Pig): TPO, Thyroid peroxidase (P09933; experimental; PMID:12325367, PMID:2996435, PMID:7142155)
- Canis lupus familiaris (Dog) (Canis familiaris): TPO, Thyroid peroxidase (Q8HYB7; by similarity)
- Homo sapiens (Human): TPO, Thyroid peroxidase (P07202; by similarity)
- Mus musculus (Mouse): Tpo, Thyroid peroxidase (P35419; by similarity)
- Rattus norvegicus (Rat): Tpo, Thyroid peroxidase (P14650; by similarity)

Literature: PMID:7142155, PMID:8448141, PMID:16098474, PMID:6706930, PMID:7021557, PMID:8651700, PMID:2996435
